GRE1 (SGD:S000006144)
GO-CAM causal activity model. Organism: Saccharomyces cerevisiae S288C.

Annotated activities:
- GRE1 has no recorded molecular function [GO_REF:0000015]
- GRE1 has no recorded biological process [GO_REF:0000015]
Other statements:
- GRE1 (located in cytoplasm) [PMID 11914276]